punicalagin
Rattus norvegicus, Comparative Toxicogenomics Database, MeSH C115642

Interactions in context:
- punicalagin inhibits the reaction [Isoproterenol results in increased expression of BAX protein] (PMID 37806379)
- punicalagin inhibits the reaction [Isoproterenol results in decreased expression of BCL2 protein] (PMID 37806379)
- punicalagin inhibits the reaction [Isoproterenol results in increased expression of CASP3 protein] (PMID 37806379)
- punicalagin inhibits the reaction [Isoproterenol results in decreased activity of CAT protein] (PMID 37806379)
- punicalagin inhibits the reaction [Isoproterenol results in decreased expression of HMOX1 protein] (PMID 37806379)
- punicalagin inhibits the reaction [Isoproterenol results in increased expression of IL1B protein] (PMID 37806379)
- punicalagin inhibits the reaction [Isoproterenol results in increased expression of IL6 protein] (PMID 37806379)
- punicalagin inhibits the reaction [Isoproterenol results in decreased expression of NFE2L2 protein] (PMID 37806379)
- punicalagin inhibits the reaction [Isoproterenol results in increased expression of NOS2 protein] (PMID 37806379)
- punicalagin inhibits the reaction [Isoproterenol results in increased expression of RELA protein] (PMID 37806379)
- punicalagin inhibits the reaction [Isoproterenol results in increased expression of TNF protein] (PMID 37806379)

Effects on cell and tissue processes:
- punicalagin inhibits the reaction [Isoproterenol results in increased apoptotic chromosome condensation], in Myocardium, Cell Nucleus (PMID 37806379)
- punicalagin inhibits the reaction [Isoproterenol results in increased detection of oxidative stress], in Myocardium (PMID 37806379)
- punicalagin inhibits the reaction [[Isoproterenol results in increased detection of oxidative stress] which results in increased abundance of 8-Hydroxy-2'-Deoxyguanosine], in Myocardium (PMID 37806379)
- punicalagin inhibits the reaction [[Isoproterenol results in increased detection of oxidative stress] which results in increased abundance of Malondialdehyde], in Myocardium (PMID 37806379)
- punicalagin inhibits the reaction [[Isoproterenol results in increased detection of oxidative stress] which results in increased abundance of Nitric Oxide], in Myocardium (PMID 37806379)
- punicalagin inhibits the reaction [[Isoproterenol affects glutathione metabolic process] which results in decreased abundance of Glutathione], in Myocardium (PMID 37806379)
- punicalagin inhibits the reaction [[Isoproterenol affects glutathione metabolic process] which results in increased abundance of Glutathione Disulfide], in Myocardium (PMID 37806379)
- punicalagin inhibits the reaction [Isoproterenol results in increased leukocyte migration involved in inflammatory response], in Myocardium (PMID 37806379)
- punicalagin inhibits the reaction [[ammonium ferrous sulfate co-treated with Ascorbic Acid] results in increased lipid catabolic process], in Liver (PMID 28709945)
- punicalagin inhibits the reaction [Isoproterenol results in increased protein oxidation], in Myocardium (PMID 37806379)
- punicalagin inhibits the reaction [Isoproterenol results in decreased superoxide dismutase activity], in Myocardium (PMID 37806379)
